Organism: Homo sapiens
Source: HGNC, mainclass

Members (7):
C2orf49, DDX1, FAM98A, FAM98B, RTCB, RTRAF, ZBTB8OS

Category: tRNA splicing ligase complex